Reaction: FADH2 (MNXM1105762) + tigyl-CoA (MNXM13044) = FAD (MNXM1364149) + (2S)-2-methylbutanoyl-CoA (MNXM1364163)
Not balanced or not checked.
Compounds:
- FADH2 (MNXM1105762; chebi:58307), C27H33N9O15P2, charge -2, SMILES CC1=CC2=C(C=C1C)N(C[C@H](O)[C@H](O)[C@H](O)COP(=O)([O-])OP(=O)([O-])OC[C@H]1O[C@@H](N3C=NC4=C3N=CN=C4N)[C@H](O)[C@@H]1O)C1=C(N2)C(=O)NC(=O)N1
- tigyl-CoA (MNXM13044; seedM:cpd16123)
- FAD (MNXM1364149; chebi:57692), C27H33N9O15P2, charge 0, SMILES CC1=CC2=C(C=C1C)N(C[C@H](O)[C@H](O)[C@H](O)COP(=O)(O)OP(=O)(O)OC[C@H]1O[C@@H](N3C=NC4=C3N=CN=C4N)[C@H](O)[C@@H]1O)C1=NC(=O)NC(=O)C1=N2
- (2S)-2-methylbutanoyl-CoA (MNXM1364163; chebi:88166), C26H40N7O17P3S, charge -4, SMILES CC[C@H](C)C(=O)SCCNC(=O)CCNC(=O)[C@H](O)C(C)(C)COP(=O)([O-])OP(=O)([O-])OC[C@H]1O[C@@H](N2C=NC3=C2N=CN=C3N)[C@H](O)[C@@H]1OP(=O)([O-])[O-]

The same reaction in each source database:
- ModelSEED: FAD + 2-Methylbutyryl-CoA = FADH2 + tigyl-CoA

Names: rbs_53

Source identifiers: ModelSEED rxn11035
MetaNetX MNXR136433
